Organism: Acinetobacter baumannii (strain AB307-0294)

Sub-pathway: glycine from L-serine
Step 1 of 1: Serine hydroxymethyltransferase, gene glyA (ABBFA_001136), UniProt B7GZR6, EC 2.1.2.1
  (6R)-5,10-methylene-5,6,7,8-tetrahydrofolate + glycine + H2O = (6S)-5,6,7,8-tetrahydrofolate + L-serine [RHEA:15481]
  Cofactors: pyridoxal 5'-phosphate
  Location: Cytoplasm
  Evidence for the pathway: by sequence model

Pathway: glycine biosynthesis (amino-acid biosynthesis) in Acinetobacter baumannii (strain AB307-0294).
